Type: synthetic organic

Targets:
protein arginine methyltransferase 5 [PRMT5] (inhibitor, inhibition, selective; pIC50 5.2; human; PMID 25893041)
protein arginine methyltransferase 7 [PRMT7] (inhibitor, inhibition, selective; pIC50 5.2; human; PMID 25893041)

Ligand: DS-437